Increase, Lipid droplet leads to Increase, Fat mass
Key event relationship 3545, AOP-Wiki
Upstream event: Increase, Lipid droplet
Downstream event: Increase, Fat mass

Part of:
- Mineralocorticoid Receptor Activation Leading to Increased Body Mass Index (AOP 580)